1,2-didecanoyl-sn-glycero-3-phosphate (cpd40974) in ModelSEED biochemistry

formula C23H43O8P, charge -2; SMILES CCCCCCCCCC(=O)OC[C@H](COP(=O)([O-])[O-])OC(=O)CCCCCCCCC; InChIKey PHQFPHNJHDEXLJ-OAQYLSRUSA-L

Synonyms: (2R)-2,3-bis(decanoyloxy)propyl phosphate; 1,2-dicaprinyl-sn-glycero-3-phosphate(2-); 1,2-didecanoyl-sn-glycero-3-phosphate(2-); PA 10:0/10:0(2-)

ChEBI 78227

Formed in:
- H2O + 1,2-didecanoyl-sn-glycero-3-phosphocholine => H+ + Choline + 1,2-didecanoyl-sn-glycero-3-phosphate (rxn51388)
- ATP + 1,2-Didecanoylglycerol <=> ADP + H+ + 1,2-didecanoyl-sn-glycero-3-phosphate (rxn51730)